MNXR172083: exo-alpha-sialidase

Reaction: N-Glycolylneuraminyl-D-galactosyl-D-glucosylceramide + H2O = N-glycoloylneuraminate + beta-D-Galactosyl-1,4-beta-D-glucosylceramide
Not balanced or not checked.
Compounds:
- N-Glycolylneuraminyl-D-galactosyl-D-glucosylceramide (MNXM1099624; sabiorkM:29943)
- H2O (WATER; mnx:WATER), H2O, charge 0, SMILES [H]O[H]
- N-glycoloylneuraminate (MNXM1106131; chebi:29025), C11H18NO10, charge -1, SMILES O=C(CO)N[C@H]1[C@H]([C@H](O)[C@H](O)CO)OC(O)(C(=O)[O-])C[C@@H]1O
- beta-D-Galactosyl-1,4-beta-D-glucosylceramide (MNXM732111; sabiorkM:5507), C31H56NO13*, charge 0, SMILES [*]C(=O)NC(COC1OC(CO)C(OC2OC(CO)C(O)C(O)C2O)C(O)C1O)C(O)C=CCCCCCCCCCCCCC
EC numbers: 3.2.1.18 (exo-alpha-sialidase)

The same reaction in each source database:
- SABIO-RK 14183: H2O + N-Glycolylneuraminyl-D-galactosyl-D-glucosylceramide = beta-D-Galactosyl-1,4-beta-D-glucosylceramide + N-Glycoloyl-neuraminate
